Organism: Drosophila melanogaster

Ligands in cell-cell communication lists:
- [this receptor] (Lachesin): listed by FlyPhoneDB2; other; high rank; annotation

Receptor: Lac
Protein name: Lachesin